Estradiol 17-beta-dehydrogenase 1 (gene HSD17B1, UniProt P14061, HMDBP00847, locus 17q11-q21); also called 17-beta-HSD 1, 17-beta-hydroxysteroid dehydrogenase type 1, 20 alpha-hydroxysteroid dehydrogenase, 20-alpha-HSD, E2DH, Placental 17-beta-hydroxysteroid dehydrogenase

Organism: Homo sapiens
EC: 1.1.1.51, 1.1.1.62
Location: Cytoplasm
General function: Involved in estradiol 17-beta-dehydrogenase activity
Specific function: Favors the reduction of estrogens and androgens. Also has 20-alpha-HSD activity. Uses preferentially NADH.
Domains: adh_short (PF00106)

Reactions:
Estradiol + NAD(P)(+) = Estrone + NAD(P)H (experimental data)
reaction R02352 (experimental data)
reaction R02353 (experimental data)
reaction R04681 (experimental data)
reaction R04682 (experimental data)
reaction R08945 (experimental data)
reaction R08980 (experimental data)

Associated metabolites:
Estradiol; Estriol; NAD; NADH; NADP; Estrone; NADPH; 16a-Hydroxyestrone; Hydrogen Ion; 16b-Hydroxyestrone; 11beta,17beta-Dihydroxy-4-androsten-3-one; 11b-Hydroxyandrost-4-ene-3,17-dione

Pathways:
17-Beta Hydroxysteroid Dehydrogenase III Deficiency (SMP00356); Androgen and Estrogen Metabolism (SMP00068); Aromatase deficiency (SMP00565); estrogen biosynthesis; Estrone Metabolism (SMP30880); Steroid hormone biosynthesis (map00140)

Gene Ontology:
Biological process: estrogen biosynthetic process; small molecule metabolic process
Cellular component: cytosol
Component: intracellular part; cell part; cytoplasm
Function: catalytic activity; steroid dehydrogenase activity, acting on the ch-oh group of donors, nad or nadp as acceptor; oxidoreductase activity; steroid dehydrogenase activity; estradiol 17-beta-dehydrogenase activity; binding
Molecular function: estradiol 17-beta-dehydrogenase activity; nucleotide binding
Process: estrogen biosynthetic process; metabolic process; steroid biosynthetic process; steroid metabolic process; lipid metabolic process; oxidation reduction; primary metabolic process

References:
PMID 14702039, PMID 15489334, PMID 2846351, PMID 2779584, PMID 2330005, PMID 2197970, PMID 1327779, PMID 5045524, PMID 4719204, PMID 3456799, PMID 6578212, PMID 2547159, PMID 7663947, PMID 8756321, PMID 8805577, PMID 9525918, PMID 9927655, PMID 10625652, PMID 12223444, PMID 12490543, PMID 14966133, PMID 8389226